ALKBH3: pathway-derived functional interactions
Reactome functional interaction network. Organism: Homo sapiens.

ALKBH3 is functionally linked, without direction, to [same complex] ASCC1, ASCC2, ASCC3.